Relations of Homo sapiens KATNAL1 in Comparative Toxicogenomics Database, through Pathway Commons
This database curates links between chemicals and genes. Its gene-to-gene pairs are inferred by rule, often only because both genes are linked to the same chemical, so the cited papers may not show a direct effect.

KATNAL1 has its expression controlled by TGFB1 [PMID 30165855].
KATNAL1 is affected by (-)-epigallocatechin 3-gallate [PMID 22079256]; 17beta-estradiol [PMID 30165855]; CGP 52608 [PMID 28238834]; N(alpha)-methyl-L-tryptophan [PMID 31054353]; Resveratrol [PMID 19167446]; S-(1,2-dichlorovinyl)-L-cysteine [PMID 35811015]; aflatoxin B1 [PMID 27153756]; all-trans-retinoic acid [PMID 23724009, 33167477]; benzo[a]pyrene [PMID 27901495]; benzo[a]pyrene diol epoxide I [PMID 26238291]; bortezomib [PMID 20977926]; chromium(6+) [PMID 30690063]; cisplatin [PMID 27594783]; copper(II) sulfate [PMID 19549813]; coumestrol [PMID 19167446]; cyclosporin A [PMID 19770486, 27989131]; fulvestrant [PMID 31601247]; naphthoquinone [PMID 23811387]; paracetamol [PMID 22230336]; potassium chromate [PMID 22079256, 22714537]; quercetin [PMID 21632981]; testosterone undecanoate [PMID 19074003]; valproic acid [PMID 23179753].
KATNAL1 is in a complex with RORA.